Regulon: LiuQ regulon
Organism: Ralstonia eutropha JMP134
Source: RegPrecise 3
Regulator type: Transcription factor
Regulation mode: repressor
Size: 7 genes in 2 operons
Method: comparative genomics reconstruction; positions are relative to the first gene's start codon
Biological process: Branched-chain amino acid degradation
Regulator family: TetR
Regulator locus tag: Reut_A1468
Regulog: LiuQ - Ralstonia

Regulated operons:
- Reut_A1467-Reut_A1466-Reut_A1465-Reut_A1464-Reut_A1463-Reut_A1462. Sites: TTGACCAACACTCAA at -167 (score 5); TTGAGCTACGCTCAA at -59 (score 5.3). Genes: Reut_A1467: AMP-dependent synthetase and ligase; Reut_A1466: Isovaleryl-CoA dehydrogenase (EC 1.3.99.10); Reut_A1465: Methylcrotonyl-CoA carboxylase biotin-containing subunit (EC 6.4.1.4); Reut_A1464: Methylglutaconyl-CoA hydratase (EC 4.2.1.18); Reut_A1463: Methylcrotonyl-CoA carboxylase carboxyl transferase subunit (EC 6.4.1.4); Reut_A1462: Hydroxymethylglutaryl-CoA lyase (EC 4.1.3.4).
- Reut_A1468. Sites: TTGAGCGTAGCTCAA at -154 (score 5.3); TTGAGTGTTGGTCAA at -46 (score 5). Genes: Reut_A1468: Predicted branched-chain amino acid degradation regulator LiuQ, TetR family.
